Organism: Homo sapiens
Source: CellTypist, cell subtype

Members (7):
1. ACY3, CD34, FCRL4, KIAA0087, NPTX2, SPINK2, TRBV11-3

Category: ETP